Dcx (doublecortin)
Mus musculus, PhosphoSitePlus regulatory sites

Protein type: Cytoskeletal; Motility/polarity/chemotaxis
UniProt: Q9CXL6

Modified sites with a known effect (5):
- S47 phosphorylation: TRTLQALsNEKKAKK | function: molecular association, regulation | process: cell motility, induced; cytoskeletal reorganization | protein binding: TUBA1A (effect not reported); SPATA13 iso6 (induced) | note: Rac1 activation, lamellipodia formation | PMID 22367209
- Y125 phosphorylation: ELEEGESyVCSSDNF | domain DCX | function: protein stabilization | process: cytoskeletal reorganization | PMID 31914386
- S297 phosphorylation: PQKTSAKsPGPMRRS | function: activity, inhibited | process: cell growth, inhibited; cytoskeletal reorganization | protein binding: CDK5 (disrupted) | note: S297A constitutively active mutant promotes neuronal survival and axon regeneration. | PMID 14741103; 17482550; 26526391
- S327 phosphorylation: STPKSKQsPISTPTS | process: cell motility, induced; cytoskeletal reorganization | PMID 25073924; 33405953
- S332 phosphorylation: STPKSKQsPISTPTS | function: intracellular localization | process: cell motility, altered; cell growth, altered | protein binding: TUBB (disrupted) | PMID 20715151
